# STRA6
Organism: Homo sapiens
Identifier: Q9BX79
Protein name: Receptor for retinol uptake STRA6

Regulation collected from pathway and interaction resources:
1. RBP4 (Retinol-binding protein 4) acts on STRA6 [CellChatDB, CellPhoneDB, CellTalkDB, Cellinker, Fantom5, Ramilowski2015, STRING, connectomeDB2020, iTALK; PMID 23959802]
2. RARG (Retinoic acid receptor gamma) induces transcription of STRA6 [ExTRI, NTNU.Curated; PMID 23264745]

Intercellular roles and location: cell surface, extracellular, intracellular, peripheral, plasma membrane, plasma membrane transmembrane, receptor, transmembrane